MIR551A (Homo sapiens): relations recorded in Comparative Toxicogenomics Database

MIR551A is affected by Aflatoxin B2 alpha [PMID 30157460]; benzo[a]pyrene [PMID 30157460]; benzo[e]pyrene [PMID 30157460]; chromium(6+) [PMID 35101437]; methapyrilene [PMID 30157460].